anominine biosynthetic gene cluster (FunBGCs FBGC00793)

Organism: Aspergillus tubingensis CBS 134.48

Genes, in cluster order
- atS2B (ASPTUDRAFT_73751; OJI86757.1): terpene cyclase AtS2B

References: PMID 26469304